Nsmaf (MGI:MGI:1341864)
GO-CAM causal activity model. Organism: Mus musculus.

Annotated activities:
- Nsmaf has death receptor binding [author statement supported by traceable reference: PMID 10228161]